ARID2 (AT rich interactive domain 2 (ARID, RFX-like))
Signalling relations curated in SPIKE. Organism: Homo sapiens.

Member of: SWI/SNF (complex)
Upstream: ATM regulates (effect not stated) ARID2 by phosphorylation
Upstream: ATR regulates (effect not stated) ARID2 by phosphorylation. QIN [Mu 2007, PMID 17478428]
Interacts with: PBRM1 (IP) [PMID 15985610]; NFYC (Y2H) [PMID 20936779]; SMARCC2 (Y2H) [PMID 17145710]; SMARCC1 (Y2H) [PMID 17145710]; SMARCA4 (Y2H) [PMID 15985610, 17145710]; SMARCB1 (Y2H) [PMID 15985610, 17145710]; SMARCE1 (Y2H) [PMID 15985610, 17145710]